Organism: Alternaria alternata HC1
Core enzymes: HR-PKS

Genes, in cluster order
- ACRTS2 (BAN19720.1): polyketide synthase ACRTS2

References: PMID 22835272, doi:10.1094/MPMI-06-12-0155-R

The cluster makes ACR-toxin (FunBGCs FBGC00304).